A biochemical reaction

## Equation
trans,trans-Farnesyl diphosphate <=> (+)-Valencene + Diphosphate

## Compounds
  Diphosphate (C00013, H4P2O7)
  trans,trans-Farnesyl diphosphate (C00448, C15H28O7P2)
  (+)-Valencene (C17277, C15H24)

## Substrate-product pairs
  trans,trans-Farnesyl diphosphate / (+)-Valencene (RC02337)

## Pathways
  Sesquiterpenoid and triterpenoid biosynthesis (map00909)

This reaction is trans,trans-farnesyl-diphosphate diphosphate-lyase [cyclizing, (+)-valencene-forming].
KEGG reaction R08691
Also called: (2E,6E)-farnesyl-diphosphate diphosphate-lyase [cyclizing, (+)-valencene-forming]

## Enzymes
  valencene synthase (EC 4.2.3.73)

## Orthologs
  valencene/7-epi-alpha-selinene synthase (TPS1, K14181)

## Cross-references
  RHEA: 29514
